Relations of Homo sapiens MROH8 in Comparative Toxicogenomics Database, through Pathway Commons

MROH8 is affected by Aflatoxin B2 alpha [PMID 30157460]; N-Nitrosopyrrolidine [PMID 32234424]; O-methyleugenol [PMID 32234424]; aflatoxin B1 [PMID 21641981, 22100608, 32234424]; all-trans-retinoic acid [PMID 33167477]; benzo[a]pyrene [PMID 21871943, 32234424]; benzo[e]pyrene [PMID 30157460]; bis(2-ethylhexyl) phthalate [PMID 31163220]; bisphenol A [PMID 31601247]; butanal [PMID 26079696]; copper(II) sulfate [PMID 19549813]; fulvestrant [PMID 31601247]; methapyrilene [PMID 30157460]; quercetin [PMID 21632981]; silicon dioxide [PMID 25895662]; sunitinib [PMID 31533062]; urethane [PMID 28818685].